Organism: Lactobacillus helveticus (strain DPC 4571)

Member: Glucose-6-phosphate isomerase, gene pgi (lhv_0795), UniProt A8YUI5, EC 5.3.1.9
  alpha-D-glucose 6-phosphate = beta-D-fructose 6-phosphate [RHEA:11816]
  Location: Cytoplasm
  Evidence for the pathway: by sequence model
Member: Triosephosphate isomerase, gene tpiA (lhv_0745), UniProt A8YUE4, EC 5.3.1.1
  D-glyceraldehyde 3-phosphate = dihydroxyacetone phosphate [RHEA:18585]
  Location: Cytoplasm
  Evidence for the pathway: by sequence model

Pathway: gluconeogenesis (carbohydrate biosynthesis) in Lactobacillus helveticus (strain DPC 4571).
